LPS lipid A biosynthesis in Staphylococcus epidermidis (strain ATCC 12228 / FDA PCI 1200)

Class: Bacterial outer membrane biogenesis

Member: Bifunctional protein GlmU, gene glmU (SE_2284), UniProt Q8CMT0, EC 2.7.7.23, 2.3.1.157
  alpha-D-glucosamine 1-phosphate + acetyl-CoA = N-acetyl-alpha-D-glucosamine 1-phosphate + CoA + H(+) [RHEA:13725]
  N-acetyl-alpha-D-glucosamine 1-phosphate + UTP + H(+) = UDP-N-acetyl-alpha-D-glucosamine + diphosphate [RHEA:13509]
  Cofactors: Mg(2+)
  Location: Cytoplasm
  Evidence for the pathway: by sequence model
